A human signalling or metabolic network element (an asterisk marks a variant)

Definition
EGF* -> EGFR -> PI3K -> PIP3 -> AKT

Steps
1. EGF* activates EGFR.
2. EGFR activates PI3K (PIK3CA, PIK3CB, PIK3CD).
3. PI3K leads to PIP3 (Phosphatidylinositol-3, 4, 5-trisphosphate).
4. PIP3 activates AKT (AKT1, AKT2, AKT3).

Variants
1950v1 (EGF*)  EGF overexpression

Metabolites
Phosphatidylinositol-3,4,5-trisphosphate (C05981)

Genes
EGF; epidermal growth factor (GeneID 1950)
EGFR; epidermal growth factor receptor (GeneID 1956)
PIK3CA; phosphatidylinositol-4,5-bisphosphate 3-kinase catalytic subunit alpha (GeneID 5290)
PIK3CB; phosphatidylinositol-4,5-bisphosphate 3-kinase catalytic subunit beta (GeneID 5291)
PIK3CD; phosphatidylinositol-4,5-bisphosphate 3-kinase catalytic subunit delta (GeneID 5293)
AKT1; AKT serine/threonine kinase 1 (GeneID 207)
AKT2; AKT serine/threonine kinase 2 (GeneID 208)
AKT3; AKT serine/threonine kinase 3 (GeneID 10000)

The network described above: EGF-overexpression to PI3K signaling pathway
KEGG network element N00281, Homo sapiens
Type: Variant

Network maps
Colorectal cancer (nt06260)
PI3K signaling (cancer) (nt06214)

Pathways
Colorectal cancer (hsa05210)

Diseases
Colorectal cancer (H00020)

References
Wang D et al. The Crosstalk of PTGS2 and EGF Signaling Pathways in Colorectal Cancer. Cancers (Basel) 3:3894-908 (2011) doi:10.3390/cancers3043894
